One subsystem of Koduru2022 - Lactobacillus fermentum ATCC 14931 (BioModels MODEL2210190004), a genome-scale metabolic model of Limosilactobacillus fermentum ATCC 14931: 18 reactions and 16 genes.

1. acetyl-diaminopimelate deacetylase, EC 3.5.1.47
   N6-Acetyl-LL-2,6-diaminoheptanedioate + H2O + H+ → LL-2,6-Diaminoheptanedioate + Acetate  (cytoplasm)
   Genes: COBRAProtein67 [HMPREF0511_RS05890]

2. diaminopimelate epimerase, EC 5.1.1.7
   LL-2,6-Diaminoheptanedioate ⇌ meso-2,6-Diaminoheptanedioate  (cytoplasm)
   Genes: COBRAProtein170 [HMPREF0511_RS05910]

3. diaminopimelate decarboxylase, EC 4.1.1.20
   meso-2,6-Diaminoheptanedioate + H+ → CO2 + L-Lysine  (cytoplasm)
   Genes: COBRAProtein169 [HMPREF0511_RS05900]

4. UDP-N-acetylmuramoyl-L-alanyl-D-glutamyl-meso-2,6-diaminopimelate synthetase, EC 6.3.2.13
   meso-2,6-Diaminoheptanedioate + ATP + UDP-N-acetylmuramoyl-L-alanyl-D-glutamate → ADP + H+ + Phosphate + UDP-N-acetylmuramoyl-L-alanyl-D-gamma-glutamyl-meso-2,6-diaminopimelate  (cytoplasm)
   Genes: COBRAProtein102 [HMPREF0511_RS03180] or COBRAProtein484 [HMPREF0511_RS03185]

5. N6 Acetyl LL 2 6 diaminoheptanedioate amidohydrolase, EC 3.5.1.47
   H2O + N6-Acetyl-LL-2,6-diaminoheptanedioate ⇌ LL-2,6-Diaminoheptanedioate + Acetate  (cytoplasm)
   Genes: COBRAProtein67 [HMPREF0511_RS05890]

6. aspartate kinase, EC 2.7.2.4
   L-Aspartate + ATP ⇌ 4-Phospho-L-aspartate + ADP  (cytoplasm)
   Genes: COBRAProtein107 [HMPREF0511_RS05905]

7. aspartate-semialdehyde dehydrogenase, EC 1.2.1.11
   L-Aspartate 4-semialdehyde + Nicotinamide adenine dinucleotide phosphate + Phosphate ⇌ 4-Phospho-L-aspartate + H+ + Nicotinamide adenine dinucleotide phosphate - reduced  (cytoplasm)
   Genes: COBRAProtein100 [HMPREF0511_RS05870]

8. succinyl-diaminopimelate desuccinylase, EC 3.5.1.18
   H2O + N-Succinyl-LL-2,6-diaminoheptanedioate → LL-2,6-Diaminoheptanedioate + Succinate  (cytoplasm)
   Genes: COBRAProtein459 [HMPREF0511_RS05095]

9. succinyldiaminopimelate transaminase, EC 2.6.1.17
   2-Oxoglutarate + N-Succinyl-LL-2,6-diaminoheptanedioate ⇌ L-Glutamate + N-Succinyl-2-L-amino-6-oxoheptanedioate  (cytoplasm)
   Genes: COBRAProtein460 [HMPREF0511_RS04090]

10. E N-acetyl-L,L-diaminopimelate aminotransferase, EC 2.6.1.-
   2-Oxoglutarate + N6-Acetyl-LL-2,6-diaminoheptanedioate ⇌ L-Glutamate + N-Acetyl-L-2-amino-6-oxopimelate  (cytoplasm)
   Genes: COBRAProtein109 [HMPREF0511_RS03870] or COBRAProtein84 [HMPREF0511_RS05875]

11. Acetyl CoA L 2 3 4 5 tetrahydrodipicolinate N2 acetyltransferase, EC 2.3.1.89
   Acetyl-CoA + H2O + 2,3,4,5-Tetrahydrodipicolinate ⇌ Coenzyme A + N-Acetyl-L-2-amino-6-oxopimelate  (cytoplasm)
   Genes: COBRAProtein93 [HMPREF0511_RS05895]

12. apolipoprotein N-acyl transferase, EC 2.3.1.89
   Acetyl-CoA + H2O + 2,3,4,5-Tetrahydrodipicolinate ⇌ N-Acetyl-L-2-amino-6-oxopimelate + Coenzyme A  (cytoplasm)
   Genes: COBRAProtein93 [HMPREF0511_RS05895]

13. 2,3,4,5-Tetrahydrodipicolinate:NAD+ oxidoreductase, EC 1.17.1.8
   2,3-Dihydrodipicolinate + H+ + Nicotinamide adenine dinucleotide - reduced → Nicotinamide adenine dinucleotide + 2,3,4,5-Tetrahydrodipicolinate  (cytoplasm)
   Genes: COBRAProtein174 [HMPREF0511_RS05880]

14. tetrahydropicolinate succinylase, EC 2.3.1.117
   H2O + Succinyl-CoA + 2,3,4,5-Tetrahydrodipicolinate → Coenzyme A + N-Succinyl-2-L-amino-6-oxoheptanedioate  (cytoplasm)
   Genes: COBRAProtein93 [HMPREF0511_RS05895]

15. dihydrodipicolinate reductase (NADPH), EC 1.3.1.26
   2,3-Dihydrodipicolinate + H+ + Nicotinamide adenine dinucleotide phosphate - reduced → Nicotinamide adenine dinucleotide phosphate + 2,3,4,5-Tetrahydrodipicolinate  (cytoplasm)
   Genes: COBRAProtein174 [HMPREF0511_RS05880]

16. dihydrodipicolinate synthase, EC 4.2.1.52
   L-Aspartate 4-semialdehyde + Pyruvate → 2,3-Dihydrodipicolinate + 2 H2O + H+  (cytoplasm)
   Genes: COBRAProtein175 [HMPREF0511_RS05885]

17. homoserine dehydrogenase (NADPH), EC 1.1.1.3
   L-Homoserine + Nicotinamide adenine dinucleotide phosphate ⇌ L-Aspartate 4-semialdehyde + H+ + Nicotinamide adenine dinucleotide phosphate - reduced  (cytoplasm)
   Genes: COBRAProtein299 [HMPREF0511_RS06145] or COBRAProtein298 [HMPREF0511_RS01720]

18. homoserine dehydrogenase (NADH), EC 1.1.1.3
   L-Aspartate 4-semialdehyde + H+ + Nicotinamide adenine dinucleotide - reduced → L-Homoserine + Nicotinamide adenine dinucleotide  (cytoplasm)
   Genes: COBRAProtein299 [HMPREF0511_RS06145]

Genes: COBRAProtein67, COBRAProtein93, COBRAProtein100, COBRAProtein107, COBRAProtein169, COBRAProtein170, COBRAProtein174, COBRAProtein175, COBRAProtein299, COBRAProtein298, COBRAProtein459, COBRAProtein460, COBRAProtein102, COBRAProtein484, COBRAProtein109, COBRAProtein84

Subsystem: Lysine biosynthesis